Organism: Homo sapiens

Regulation collected from pathway and interaction resources:
1. GAD1+SLC32A1 complex acts on [this complex] [CellChatDB, CellPhoneDB; PMID 23038269, 34417930]
2. GAD1+SLC6A1 complex acts on [this complex] [CellChatDB, CellPhoneDB; PMID 23038269, 34417930]
3. GAD1+SLC6A11 complex acts on [this complex] [CellChatDB, CellPhoneDB; PMID 23038269, 34417930]
4. GAD1+SLC6A12 complex acts on [this complex] [CellChatDB, CellPhoneDB; PMID 23038269, 34417930]
5. GAD1+SLC6A13 complex acts on [this complex] [CellChatDB, CellPhoneDB; PMID 23038269, 34417930]
6. GAD1+SLC6A6 complex acts on [this complex] [CellChatDB, CellPhoneDB; PMID 23038269, 34417930]
7. GAD1+SLC6A8 complex acts on [this complex] [CellChatDB, CellPhoneDB; PMID 23038269, 34417930]
8. GAD2+SLC32A1 complex acts on [this complex] [CellChatDB, CellPhoneDB; PMID 23038269, 34417930]
9. GAD2+SLC6A1 complex acts on [this complex] [CellChatDB, CellPhoneDB; PMID 23038269, 34417930]
10. GAD2+SLC6A11 complex acts on [this complex] [CellChatDB, CellPhoneDB; PMID 23038269, 34417930]
11. GAD2+SLC6A12 complex acts on [this complex] [CellChatDB, CellPhoneDB; PMID 23038269, 34417930]
12. GAD2+SLC6A13 complex acts on [this complex] [CellChatDB, CellPhoneDB; PMID 23038269, 34417930]
13. GAD2+SLC6A6 complex acts on [this complex] [CellChatDB, CellPhoneDB; PMID 23038269, 34417930]
14. GAD2+SLC6A8 complex acts on [this complex] [CellChatDB, CellPhoneDB; PMID 23038269, 34417930]

Intercellular roles and location: cell surface, intracellular, ion channel, plasma membrane, receptor, transmembrane, transporter

Target: GABRA1+GABRB3+GABRG2
Identifier: complex of P14867_P18507_P28472